Reaction: Phosphatidate + ADP = H(+) + ATP + 1,2-Diacyl-sn-glycerol
Mass and charge balanced.
Compounds:
- Phosphatidate (MNXM1107826; keggC:C00416), C5H7O8P*2, charge 0, SMILES [*]C(=O)OCC(COP(=O)(O)O)OC([*])=O
- ADP (MNXM40333; chebi:456216), C10H12N5O10P2, charge -3, SMILES NC1=NC=NC2=C1N=CN2[C@@H]1O[C@H](COP(=O)([O-])OP(=O)([O-])[O-])[C@@H](O)[C@H]1O
- H(+) (MNXM1; mnx:PROTON), H, charge 1, SMILES [H+]
- ATP (MNXM3; chebi:30616), C10H12N5O13P3, charge -4, SMILES NC1=NC=NC2=C1N=CN2[C@@H]1O[C@H](COP(=O)([O-])OP(=O)([O-])OP(=O)([O-])[O-])[C@@H](O)[C@H]1O
- 1,2-Diacyl-sn-glycerol (MNXM738570; keggC:C00641), C5H6O5*2, charge 0, SMILES [*]C(=O)OCC(CO)OC([*])=O

The same reaction in each source database:
- KEGG: ATP + 1,2-Diacyl-sn-glycerol <=> ADP + Phosphatidate

Names: ATP:1,2-diacylglycerol 3-phosphotransferase; diacylglycerol kinase (ATP)
EC numbers: 2.7.1.107 (diacylglycerol kinase (ATP))
Source identifiers: KEGG R02240
MetaNetX MNXR147574
